Kinetic measurements of one enzymatic reaction
Homo sapiens: With NAD(+) or NADP(+) as acceptor (EC 1.1.1), AKR1C1 (Q04828). Source: Relationship of human liver dihydrodiol dehydrogenases to hepatic bile-acid-binding protein and an oxidoreductase of human colon cells (PMID 8573067).
  - forward direction; tissue liver; recombinant; pH 7.4, 25 °C; kcat 0.04333 s^-1, concentration(NADPH) 0.0001 M, Km(5beta-Androstane-3,17-dione) 2e-06 M
  - forward direction; tissue liver; pH 7.4, 25 °C; concentration(NADPH) 0.0001 M, kcat 0.01833 s^-1, Km(5beta-Androstane-3,17-dione) 1e-06 M
Oryctolagus cuniculus: carbonyl reductase (NADPH) (EC 1.1.1.184).
  - forward direction; rate law Michaelis-Menten; pH 5, 25 °C; Vmax 1.85e-05 mol s^-1 g^-1, concentration(NADPH) 8e-05 M, Km(5beta-Androstane-3,17-dione) 3.7e-05 M, concentration(5beta-Androstane-3,17-dione) 0 to 0.001 M

Reaction: H+ + NADPH + 5beta-Androstane-3,17-dione <-> NADP+ + 5beta-Androstane-3beta-ol-17-one (SABIO-RK)